Reaction: an 11beta-hydroxysteroid (MNXM10699) + 2 oxidized [adrenodoxin] (MNXM1091353) + H2O (WATER) = 2 reduced [adrenodoxin] (MNXM1091352) + O2 (MNXM735438) + a steroid (MNXM739430)
Not balanced or not checked.
Compounds:
- an 11beta-hydroxysteroid (MNXM10699; chebi:35346), C19H31O*, charge 0, SMILES [*]C1CCC2C3CCC4CCCCC4(C)C3[C@@H](O)CC12C
- oxidized [adrenodoxin] (MNXM1091353; rheaG:9999)
- H2O (WATER; mnx:WATER), H2O, charge 0, SMILES [H]O[H]
- reduced [adrenodoxin] (MNXM1091352; rheaG:9998)
- O2 (MNXM735438; chebi:15379), O2, charge 0, SMILES O=O
- a steroid (MNXM739430; chebi:35341), C19H31*, charge 0, SMILES [*]C1CCC2C3CCC4CCCCC4(C)C3CCC12C

The same reaction in each source database:
- Rhea: a steroid + 2 reduced [adrenodoxin] + O2 + 2 H(+) = an 11beta-hydroxysteroid + 2 oxidized [adrenodoxin] + H2O

Names: steroid 11beta-monooxygenase
EC numbers: 1.14.15.4 (steroid 11beta-monooxygenase)
Source identifiers: Rhea 15629
MetaNetX MNXR165747
